Skeletal muscle fiber development enabled by pcyt2 Drer
Organism: Danio rerio
Type: Gene Ontology causal activity model
Gene products: pcyt2

Activities:
1. activity of pcyt2 [PMID 36941451]
   is causally upstream of or within skeletal muscle fiber development [PMID 36941451]
Other statements:
- molecular_function
- pcyt2
- skeletal muscle fiber development